Lhx3 (MGI:MGI:102673)
Organism: Mus musculus
Type: Gene Ontology causal activity model

Annotated activities:
- Lhx3 acts causally upstream of or within placenta development [genetic interaction: PMID 18425848]
- Lhx3 acts causally upstream of or within cell differentiation (occurs in future neurohypophysis; results in acquisition of features of prolactin secreting cell) [mutant phenotype: PMID 8638120]
- Lhx3 acts causally upstream of or within negative regulation of apoptotic process [mutant phenotype: PMID 18037398]
- Lhx3 acts causally upstream of or within dorsal/ventral pattern formation (occurs in future neurohypophysis) [mutant phenotype: PMID 18037398]
- Lhx3 acts causally upstream of or within cell differentiation (occurs in future neurohypophysis; results in acquisition of features of somatotropin secreting cell) [mutant phenotype: PMID 8638120]
- Lhx3 acts causally upstream of or within cell differentiation (occurs in future neurohypophysis; results in acquisition of features of thyrotroph) [mutant phenotype: PMID 8638120]
- Lhx3 acts causally upstream of or within spinal cord motor neuron cell fate specification (occurs in future spinal cord) [genetic interaction: PMID 19666821]
- Lhx3 acts causally upstream of or within ventral spinal cord interneuron specification [direct assay: PMID 19666821]
- Lhx3 acts causally upstream of or within spinal cord association neuron differentiation (results in acquisition of features of interneuron) [direct assay: PMID 19323994]
- Lhx3 acts causally upstream of or within motor neuron axon guidance (occurs in tail spinal cord; occurs in motor neuron) [genetic interaction: PMID 9865699]
- Lhx3 acts causally upstream of or within pituitary gland development (results in development of Rathke's pouch) [mutant phenotype: PMID 18037398]
- Lhx3 acts causally upstream of or within medial motor column neuron differentiation (occurs in tail spinal cord; results in acquisition of features of motor neuron) [genetic interaction: PMID 9865699]
- Lhx3 acts causally upstream of or within positive regulation of transcription by RNA polymerase II [genetic interaction: PMID 9192866]
- Lhx3 has protein binding; input Rlim [physical interaction: PMID 10431247]
Other statements:
- Lhx3 (located in intracellular anatomical structure (part of motor neuron)) [direct assay: PMID 10482234]
- Lhx3 (located in nucleus) [sequence orthology: PMID 19797899]
- Lhx3 (part of transcription regulator complex) [direct assay: PMID 9192866]